Pathway figure: Transient Receptor Potential Channels, Natriuretic Peptides, and Angiotensin Receptor-Neprilysin Inhibitors in Patients With Heart Failure
Paper: Transient Receptor Potential Channels, Natriuretic Peptides, and Angiotensin Receptor-Neprilysin Inhibitors in Patients With Heart Failure. Kun Ding, et al. Front Cardiovasc Med. 2022;9:904881. PMC9204593, F2
Possible Homo sapiens genes, matched automatically to the figure's text: ACE, PGC, CNP, CA1
Possible Mus musculus genes, matched automatically to the figure's text: Ace, Od, Pgc, Cnp, ap

Caption: Mechanisms of action of novel therapeutics for heart failure. The ARNi LCZ696 is split into the ARB valsartan and the neprilysin-inhibitor sacubitril. Valsartan abrogates signaling via the AT1 receptor, inhibiting deleterious effects mediated by Ang-II such as vasoconstriction, hypertrophy, and fibrosis in major cardiovascular organs. Sacubitril prevents breakdown of endogenous natriuretic peptides (ANP, BNP, and CNP), thereby augmenting their beneficial actions in cardiovascular disease. The overall effects of ARNi are vasodilatation, natriuresis, and diuresis, as well as inhibition of fibrosis and hypertrophy. Ularitide selectively targets NPR-A, whereas cenderitide activates both NPR-A and NPR-B. Both peptides increase intracellular cGMP, which in turn leads to inhibition of the renin-angiotensin-aldosterone system and attenuation of fibrosis, hypertrophy, and vasoconstriction. Our proposed model shows that TRPV1 interacting with NPR-A, activation of the NPR1 and ANP pathway leads to cGMP-dependent stimulation ofTRPV1 phosphorylation. PDE3 antagonists (enoximone, milrinone), calcium sensitizers (levosimendan), and a direct activator of cardiac myosin (omecamtiv mecarbil). ACE, angiotensin-converting enzyme; TRPV1, transient receptor potential cation channel subfamily V member 1; Ang-I/II, angiotensin I/II; ARB, angiotensin-receptor blocker; ARNi, angiotensin receptor-neprilysin inhibitor; AT1, type-1 angiotensin II receptor; ANP, A-type natriuretic peptide; BNP, B-type natriuretic peptide; CNP, C-type natriuretic peptide; NPR-A/B, atrial natriuretic peptide receptor 1/2; PDE3, phosphodiesterase-3; pGC, plasma- membrane-bound guanylate cyclase; PKA, protein kinase A; PKC, protein kinase C; PKG, protein kinase G; pGC, plasma- membrane-bound guanylate cyclase; sGC, soluble guanylate cyclase.
